Pathway figure: Relationship of class I HDACs and NOXs in CVDs
Paper: Regulation of cardiovascular diseases by histone deacetylases and NADPH oxidases. Hui Yan, et al. Redox Biol. 2024 Nov;77(NA). PMC11491726, F2
Automatic matches of the figure's words to Homo sapiens gene names (unchecked): IFNG, KEAP1, STAT1, NOX4, NOX1, NOX5, HDAC3, HDAC2, HDAC1

Caption: The relationship of class I HDACs and NOXs in CVDs. HDAC1 and HDAC2 up-regulate NOX1/4/5 promoter activities, affect NOX expression and the production of superoxide and H2O2 partly through JAK/STAT signaling pathway. HDAC3 inhibits Nrf2 activation by promoting the Keap1-Nrf2 interaction which promotes NOX4-associated H2O2 production
